Organism: Caenorhabditis elegans

Receptors in cell-cell communication lists:
daf-2 (Insulin-like receptor): listed by Armingol 2022; Insulin signaling; secreted; ILP to IGFR; literature supported

Ligand: ins-22
Protein name: Probable insulin-like peptide alpha-type 2